Reaction: Phenformin <-> Phenformin (SABIO-RK)

Homo sapiens: enzyme, SLC22A1 (O15245). Source: Amino acids in transmembrane helix 1 confer major functional differences between human and mouse orthologs of the polyspecific membrane transporter OCT1 (PMID 35469921).
  Phenformin => Phenformin
Mus musculus: enzyme, Slc22a1 (O08966). Source: Amino acids in transmembrane helix 1 confer major functional differences between human and mouse orthologs of the polyspecific membrane transporter OCT1 (PMID 35469921).
  Phenformin => Phenformin